Pathway figure: Flavonoids biosynthetic pathway of D
Paper: Metabolomic and Transcriptomic Analyses of Flavonoid Biosynthesis in Dendrobium devonianum Flowers. Yue Li, et al. Genes (Basel). 2025 Mar;16(3). PMC11942320, F6
Text mining of the figure suggests these Homo sapiens genes: PAM, LRIT1, SHCBP1, CHRDL1, KLHDC8B, LYST, UNG

Caption: The flavonoids biosynthetic pathway of D. devonianum flowers. The heatmap illustrates the expression patterns of DEGs and DAMs during the biosynthesis of flavonoid compounds. Circles represent the expression changes of DEGs, while rectangles denote the expression changes of DAMs. The color scale indicates the relative expression levels and cumulative amounts of DEGs and DAMs, with darker colors signifying higher expression levels. Red indicates upregulation, and blue indicates downregulation. Key enzyme gene abbreviation: PAL, phenylalanine ammonia lyase; CYP73A, cinnamic acid 4-hydroxylase; 4CL, 4-coumarate: CoA ligase; CHS, chalcone synthase; CHI, chalcone isomerase; F3H, flavonoid 3-hydroxylase; FLS, flavonol synthase; CYP75A, flavonoid 3′,5′-hydroxylase; CYP75B1, flavonoid 3′-monooxygenase; DFR, flavanone 4-reductase; ANS, anthocyanidin synthase; ANR, Anthocyanidin reductase; FNS1, flavone synthase I; AOMT, flavonoid O-methyltransferase; FG2, flavonol-3-O-glucoside L-rhamnosyltransferase
